Organism: Mus musculus

Receptors in cell-cell communication lists:
1. Prlr (Prolactin receptor): listed by CellTalkDB; PMID 28245452

Ligand: Prl7a1
Protein name: Prolactin-7A1